Proposed B[a]P metabolic pathways and their representative metabolites
Quantitation of Benzo[a]pyrene Metabolic Profiles in Human Bronchoalveolar H358) Cells by Stable Isotope Dilution Liquid Chromatography-Atmospheric Chemical Ionization Mass Spectrometry. Ding Lu, et al. Chem Res Toxicol. ;24(11):1905-1914. PMC3725129, F1

Proposed B[a]P metabolic pathways and their representative metabolites. The radical cation pathway involves the activity of either P450 peroxidase or P450 monooxygenase; the diol epoxide pathway involves P450 and epoxide hydrolase; and the o-quinone pathway involves P450, epoxide hydrolase and AKR.

Text mining of the figure suggests these Homo sapiens genes: BAP1, AKR1A1, AKR1C1, AKR1C4
Text mining of the figure suggests these Mus musculus genes: Bap1, oh, Akr1a1
